hsa-miR-616-5p
Homo sapiens, miRTarBase

Content: experimentally tested microRNA to target interactions; genes are those of the organism named

Repressed targets with strong evidence (1):
- GSK3B (glycogen synthase kinase 3 beta): Luciferase reporter assay; PMID 27890917

Weak evidence from CLASH, PMID 23622248 (2):
- ATP7B (ATPase copper transporting beta)
- DRG2 (developmentally regulated GTP binding protein 2)

Weak evidence from HITS-CLIP, PMID 19536157 (33):
FBXO31, TRABD2A, SYDE2, USF3, PDP2, PKDREJ, NUDT16, GRIN2A, TRIM66, CYBRD1, BKGD, OLR1, NDUFV3, KCNK5, B4GALNT3, RPF2, MOGAT1, SH3D19, CRAMP1, MTF1, SIRPB2, KLHL36, SCOC, COQ10B, FNDC3B,
ADAMTS17, KCNS2, HMBOX1, UNC80, RIMBP2, WIPF2, LYRM7, PHF7

Weak evidence from HITS-CLIP, PMID 21572407 (1):
- GLRX2 (glutaredoxin 2)

Weak evidence from HITS-CLIP, PMID 23313552 (32):
VMA12 COX18 EXOSC2 CHST2 SUGP1 NAA30 CLPB CENPL LARS1 NXN C5AR2 KLHL27 BACE2 ORC1 TMEM184C GABPB1 TBC1D15 LYZ MITF TES TNFRSF13C CDC73 RNF38 SGSM2 PLA2G2C
HEATR5A NIP7 MXRA7 ZNF174 MCM10 TSPAN6 FNBP1

Weak evidence from HITS-CLIP, PMID 23706177 (1):
- CPM (carboxypeptidase M)

Weak evidence from HITS-CLIP, PMID 23824327 (160):
AAK1, ANAPC16, ARHGEF39, ARPC2, ATF7IP2, ATIC, ATP5F1A, ATXN3, BCL2L15, BCLAF3, BORCS5, C1orf210, C22orf39, CARHSP1, CASTOR2, CCDC121, CCN6, CCS, CD3D, CFAP418, CHAF1B, CHCHD5, CHRM3, CHST6, CLSPN,
CMBL, COQ7, CWF19L1, CYCS, CYTIP, DCLK3, DCUN1D2, DDX19B, DEFB105A, DEFB105B, DFFA, DHODH, DLEU1, DRC2, EDEM1, EHD4, EIF2S3, EIF4E, ELAVL4, EMCN, ENSA, FAM117B, FAM9B, FAXC, FBXL2,
FEM1B, FGF5, FLYWCH2, FPR2, FREM2, GCLM, GJD3, GLTP, GOLGA3, HAPSTR1, HIF1AN, IFTAP, INTS7, JRKL, KIF1B, KLHDC8A, KLHL25, LIPG, LZIC, MELK, MMAB, MPV17L, MTX3, MYADM, MYOZ3,
NDUFB5, NFKBID, NPHP1, NRXN1, NUDT3, OSTF1, OTUD7B, PAG1, PAICS, PAK4, PARD6B, PARP2, PCLAF, PHAX, PHLDA3, PIGO, PIK3C2A, PKP1, POLR3K, PRR11, PSMD1, PTBP3, PTGDR2, RAB13, RABGAP1L,
RAD51, RAD51L3-RFFL, RFFL, RHCG, RPL37, RPL3L, RRAGC, RSBN1L, SGSM1, SGTB, SHE, SHMT1, SIM2, SKI, SLC19A3, SLC24A4, SLC28A1, SLC35E2A, SLC39A9, SLC4A1, SLCO3A1, SMS, SP4, SPC24, SPIRE2,
SRCAP, STK17B, STOML1, TFDP2, TGIF1, TIPE1, TLN1, TM4SF20, TMEM132B, TMEM154, TMEM44, TRIB1, TRMT10C, TTC31, TTPAL, TXNL1, UQCRB, UTP20, UTP6, VLDLR, WDR31, WDR5B, YIPF4, ZBED1, ZBTB3,
ZBTB7A, ZFP14, ZNF285, ZNF321P, ZNF34, ZNF426, ZNF445, ZNF554, ZNF576, ZSWIM1

Weak evidence from HITS-CLIP, PMID 24906430 (3):
- ANGPT4 (angiopoietin 4)
- SPRYD4 (SPRY domain containing 4)
- TANGO2 (transport and golgi organization 2 homolog)

Weak evidence from HITS-CLIP, PMID 27418678 (7):
- HSD17B12 (hydroxysteroid 17-beta dehydrogenase 12)
- OTULIN (OTU deubiquitinase with linear linkage specificity)
- TRPS1 (transcriptional repressor GATA binding 1)
- GNPTAB (N-acetylglucosamine-1-phosphate transferase subunits alpha and beta)
- POFUT4 (protein O-fucosyltransferase 4)
- TLCD5 (TLC domain containing 5)
- ZNF446 (zinc finger protein 446)

Weak evidence from PAR-CLIP, HITS-CLIP, PMID 21572407 (1):
PLCXD1

Weak evidence from PAR-CLIP, PMID 20371350 (16):
- C11orf24 (chromosome 11 open reading frame 24)
- CEBPB (CCAAT enhancer binding protein beta)
- CHMP3 (charged multivesicular body protein 3)
- DCAF17 (DDB1 and CUL4 associated factor 17)
- LSM14A (LSM14A mRNA processing body assembly factor)
- PLEKHA1 (pleckstrin homology domain containing A1)
- PLEKHG3 (pleckstrin homology and RhoGEF domain containing G3)
- RNF103-CHMP3 (RNF103-CHMP3 readthrough)
- RNPS1 (RNA binding protein with serine rich domain 1)
- RPS16 (ribosomal protein S16)
- SINHCAF (SIN3-HDAC complex associated factor)
- STAT2 (signal transducer and activator of transcription 2)
- TMPO (thymopoietin)
- TRMT112 (tRNA methyltransferase activator subunit 11-2)
- TUBB2A (tubulin beta 2A class IIa)
- ZMAT3 (zinc finger matrin-type 3)

Weak evidence from PAR-CLIP, PMID 21572407 (22):
- ACVR1B (activin A receptor type 1B)
- AMOT (angiomotin)
- ARHGAP12 (Rho GTPase activating protein 12)
- BAMBI (BMP and activin membrane bound inhibitor)
- CFAP97D1 (CFAP97 domain containing 1)
- CSE1L (chromosome segregation 1 like)
- DCTN6 (dynactin subunit 6)
- ELAVL2 (ELAV like RNA binding protein 2)
- ERCC1 (ERCC excision repair 1, endonuclease non-catalytic subunit)
- FBXO28 (F-box protein 28)
- GAPVD1 (GTPase activating protein and VPS9 domains 1)
- IKZF3 (IKAROS family zinc finger 3)
- ITGA2 (integrin subunit alpha 2)
- LAMC1 (laminin subunit gamma 1)
- NFATC2IP (nuclear factor of activated T cells 2 interacting protein)
- QTRT2 (queuine tRNA-ribosyltransferase accessory subunit 2)
- RNF115 (ring finger protein 115)
- TCF7L2 (transcription factor 7 like 2)
- TNRC6A (trinucleotide repeat containing adaptor 6A)
- VPS37A (VPS37A subunit of ESCRT-I)
- ZNF24 (zinc finger protein 24)
- ZNF860 (zinc finger protein 860)

Weak evidence from PAR-CLIP, PMID 22012620 (33):
SULT1B1 MCM4 LPP SEC22C ERI1 DCDC2 CNGB1 CYP20A1 DNTTIP2 PSMG1 DROSHA MAPK8 UCHL3 PARP15 HOOK3 H3C6 IFRD1 POU5F1B LSM8 RAD23B KLF2 GDE1 FAR2 OMD ZNF878
MAP7 RNF20 CDK6 LIMA1 TXNDC16 SUZ12 AMOTL1 SEC14L5

Weak evidence from PAR-CLIP, PMID 22100165 (8):
S1PR2, MCM9, ADH5, TOM1L2, PTPRN2, CACNG8, NCOA4, POFUT3

Weak evidence from PAR-CLIP, PMID 22291592 (5):
- OXGR1 (oxoglutarate receptor 1)
- PARVB (parvin beta)
- POLR1F (RNA polymerase I subunit F)
- PRXL2C (peroxiredoxin like 2C)
- TECPR1 (tectonin beta-propeller repeat containing 1)

Weak evidence from PAR-CLIP, PMID 23446348 (7):
- ASH2L (ASH2 like, histone lysine methyltransferase complex subunit)
- EIF1AX (eukaryotic translation initiation factor 1A X-linked)
- GUCD1 (guanylyl cyclase domain containing 1)
- NAA50 (N-alpha-acetyltransferase 50, NatE catalytic subunit)
- SLC38A9 (solute carrier family 38 member 9)
- SMAD4 (SMAD family member 4)
- ZNF223 (zinc finger protein 223)

Weak evidence from PAR-CLIP, PMID 23592263 (3):
- ARID5B (AT-rich interaction domain 5B)
- CDKN1A (cyclin dependent kinase inhibitor 1A)
- HNRNPF (heterogeneous nuclear ribonucleoprotein F)

Weak evidence from PAR-CLIP, PMID 24398324 (1):
RPL37A

Weak evidence from PAR-CLIP, PMID 26701625 (4):
AGTRAP, BCL2L1, MON2, CCSER2

Weak evidence from PAR-CLIP, PMID 27292025 (35):
- BROX (BRO1 domain and CAAX motif containing)
- CAMLG (calcium modulating ligand)
- DBNL (drebrin like)
- FBXO47 (F-box protein 47)
- FOXJ3 (forkhead box J3)
- GEMIN6 (gem nuclear organelle associated protein 6)
- GPR37L1 (G protein-coupled receptor 37 like 1)
- HMGN2 (high mobility group nucleosomal binding domain 2)
- IFT54 (intraflagellar transport 54)
- INTS13 (integrator complex subunit 13)
- LRPAP1 (LDL receptor related protein associated protein 1)
- MTHFD1 (methylenetetrahydrofolate dehydrogenase, cyclohydrolase and formyltetrahydrofolate synthetase 1)
- OCIAD2 (OCIA domain containing 2)
- PDF (peptide deformylase, mitochondrial)
- PPFIBP1 (PPFIB scaffold protein 1)
- PXMP4 (peroxisomal membrane protein 4)
- RBM23 (RNA binding motif protein 23)
- RHD (Rh blood group D antigen)
- RNF44 (ring finger protein 44)
- RTCB (RNA 2',3'-cyclic phosphate and 5'-OH ligase)
- SCYL3 (SCY1 like pseudokinase 3)
- STMP1 (short transmembrane mitochondrial protein 1)
- SUGT1 (SGT1 assembly cochaperone of MIS12 kinetochore complex)
- SYNJ2BP (synaptojanin 2 binding protein)
- TMEM65 (transmembrane protein 65)
- TOR1B (torsin family 1 member B)
- TSPEAR-AS2 (TSPEAR antisense RNA 2)
- VHL (von Hippel-Lindau tumor suppressor)
- VWCE (von Willebrand factor C and EGF domains)
- WDR12 (WD repeat domain 12)
- WT1 (WT1 transcription factor)
- ZNF157 (zinc finger protein 157)
- ZNF317 (zinc finger protein 317)
- ZNF451 (zinc finger protein 451)
- ZNF487 (zinc finger protein 487)
